PSMD1: pathway-derived functional interactions
Reactome functional interaction network. Organism: Homo sapiens.

- PSMD1 acts on [catalysis] AMER1, ANAPC1, ANAPC10, ANAPC11, ANAPC15, ANAPC16, ANAPC2, ANAPC4, ANAPC5, ANAPC7, APC, APOBEC3G, AURKA, AURKB, AXIN1, AXIN2, BIRC2, BIRC3, BTRC, BUB1B, BUB3, CCDC22, CCND1, CCNE1, CCNE2, CD4, CD40, CD40LG, CDC16, CDC20, CDC23, CDC25A, CDC26, CDC27, CDC6, CDK1, CDK2, CDKN1A, CDKN1B, CFTR, CKS1B, COMMD1, COP1, CRY1, CRY2, CSNK1A1, CTNNB1, CUL1, CUL2, CUL3, CUL5, DVL1, DVL2, DVL3, EGLN1, EGLN3, ELOB, ELOC, EPAS1, FBXL7, FBXO5, FZR1, GLI1, GLI2, GLI3, GMNN, GSK3B, GTSE1, HECW1, HIF1A, HIF3A, HIVEP3, HNRNPD, ITCH, KLHL12, LIMD1, LTA, LTB, LTBR, MAD2L1, MAP3K14, MAPK6, NF1, NFE2L2, NFKB1, NFKB2, NFKBIA, NFKBIB, NFKBIE, NOTCH4, NUMB, OAZ1, OAZ2, OAZ3, ODC1, ORC1, PAK2, PER1, PER2, PLK1, PRICKLE1, PTEN, PTTG1, RB1, RBX1, REL, RELA, RELB, RNF146, ROBO3, RPS27A, RUNX2, RUNX3, SHH, SKP1, SKP2, SMURF2, SPOP, SPRED1, SUFU, TNF, TNFRSF11A, TNFRSF12A, TNFRSF13C, TNFRSF1B, TNFSF11, TNFSF12, TNFSF13B, TNFSF14, TNKS, TNKS2, TP53, TP73, TRAF2, TRAF3, UBA52, UBB, UBC, UBE2C, UBE2D1, UBE2E1, UBE2S, UBXN7, VHL, WWP1, ZSWIM8.
- PSMD1 is functionally linked, without direction, to [same complex, shared input] ADRM1, NEDD8, NUB1, PAAF1, PSMA1, PSMA2, PSMA3, PSMA4, PSMA5, PSMA6, PSMA7, PSMA8, PSMB1, PSMB2, PSMB3, PSMB4, PSMB5, PSMB6, PSMB7, PSMC1, PSMC2, PSMC3, PSMC4, PSMC5, PSMC6, PSMD10, PSMD11, PSMD12, PSMD13, PSMD14, PSMD2, PSMD3, PSMD4, PSMD5, PSMD6, PSMD7, PSMD8, PSME4, RIPPLY2, SEM1, TBX6, UBD, UCHL5, USP14.
- PSMD1 is functionally linked, without direction, to [shared input] PSMD9.